Curated chemical-gene interactions, Comparative Toxicogenomics Database
Organism: Mus musculus

The compound analog results in increased activity of protein:
- Fgf2, Fgf8 (PMID 12460940)

The compound analog results in increased activity of protein alternative form:
- Fgfr1, Fgfr3 (PMID 12460940)

The compound affects the activity of protein:
- Fgf10 (PMID 12781692)

The compound binds to protein:
- Fgf2 (PMID 15464572)

Interactions in context:
- GPC1 protein binds to the compound (PMID 12732622)
- GPC1 protein modified form results in increased cleavage of [GPC1 protein binds to the compound] (PMID 12732622)
- nitroxyl affects the reaction [GPC1 protein results in increased cleavage of [GPC1 protein binds to the compound]] (PMID 12732622)
- Zinc affects the reaction [GPC1 protein results in increased cleavage of [GPC1 protein binds to the compound]] (PMID 12732622)
- the compound inhibits the reaction [[NDST1 protein co-treated with NDST2 protein] affects the phosphorylation of MAPK1 protein] (PMID 19937756)
- the compound inhibits the reaction [[NDST1 protein co-treated with NDST2 protein] affects the phosphorylation of MAPK3 protein] (PMID 19937756)
- the compound affects the susceptibility to [NDST1 protein co-treated with NDST2 protein] (PMID 19937756)
- PRNP protein modified form binds to the compound metabolite (PMID 18717736)

Compound: Heparitin Sulfate (MeSH D006497)
